Estradiol (part 10 of 36)
Homo sapiens, Comparative Toxicogenomics Database, MeSH D004958

- Estradiol inhibits the reaction [6-(4-chlorophenyl)imidazo(2,1-b)(1,3)thiazole-5-carbaldehyde O-(3,4-dichlorobenzyl)oxime results in increased expression of CYP2C9 mRNA] (PMID 21768169)
- Estradiol inhibits the reaction [Phenobarbital results in increased expression of CYP2C9 mRNA] (PMID 21768169)
- NR1I3 mutant form inhibits the reaction [Estradiol inhibits the reaction [6-(4-chlorophenyl)imidazo(2,1-b)(1,3)thiazole-5-carbaldehyde O-(3,4-dichlorobenzyl)oxime results in increased expression of CYP2C9 mRNA]] (PMID 21768169)
- NR1I3 mutant form inhibits the reaction [Estradiol inhibits the reaction [Phenobarbital results in increased expression of CYP2C9 mRNA]] (PMID 21768169)
- [Progesterone co-treated with Estradiol] inhibits the reaction [6-(4-chlorophenyl)imidazo(2,1-b)(1,3)thiazole-5-carbaldehyde O-(3,4-dichlorobenzyl)oxime promotes the reaction [[NR1I3 protein co-treated with FOXO1 protein co-treated with HNF4A protein co-treated with NCOA1 protein] binds to CYP2C9 promoter]] (PMID 21768169)
- [Progesterone co-treated with Estradiol] inhibits the reaction [6-(4-chlorophenyl)imidazo(2,1-b)(1,3)thiazole-5-carbaldehyde O-(3,4-dichlorobenzyl)oxime results in increased expression of CYP2C9 mRNA] (PMID 21768169)
- [Progesterone co-treated with Estradiol] inhibits the reaction [Phenobarbital results in increased expression of CYP2C9 mRNA] (PMID 21768169)
- [Parathion co-treated with Estradiol] results in increased expression of CYP2F1 mRNA (PMID 17982697)
- [Estradiol co-treated with Tetrachlorodibenzodioxin] results in increased expression of CYP2J2 mRNA (PMID 19619570)
- [Estradiol co-treated with TGFB1 protein] results in decreased expression of CYP2S1 mRNA (PMID 30165855)
- Chlorpyrifos inhibits the reaction [CYP3A4 protein results in increased metabolism of Estradiol] (PMID 16790556)
- CYP3A4 promoter mutant form inhibits the reaction [Estradiol results in increased expression of CYP3A4 mRNA] (PMID 12505310, 12505310)
- CYP3A4 protein affects the hydroxylation of Estradiol (PMID 2271712)
- CYP3A4 protein results in increased hydroxylation of Estradiol (PMID 9047321, 9714305)
- CYP3A4 protein results in increased metabolism of Estradiol (PMID 16790556)
- decamethrin inhibits the reaction [CYP3A4 protein results in increased metabolism of Estradiol] (PMID 16790556)
- [Estradiol co-treated with [sodium arsenite results in increased abundance of Arsenic]] results in increased expression of CYP3A4 mRNA (PMID 35747940)
- Fonofos inhibits the reaction [CYP3A4 protein results in increased metabolism of Estradiol] (PMID 16790556)
- Permethrin inhibits the reaction [CYP3A4 protein results in increased metabolism of Estradiol] (PMID 16790556)
- [Estradiol binds to ESR2 protein] which results in increased expression of CYP46A1 mRNA (PMID 20404318)
- [Estradiol co-treated with TGFB1 protein] results in decreased expression of CYP4B1 mRNA (PMID 30165855)
- [Progesterone co-treated with Estradiol] results in increased expression of CYP4B1 mRNA (PMID 17404688)
- [Estradiol binds to ESR2 protein] which results in increased expression of CYP4F11 mRNA (PMID 20404318)
- [Parathion co-treated with Estradiol] results in increased expression of CYP4F3 mRNA (PMID 17982697)
- [Estradiol co-treated with TGFB1 protein] results in increased expression of CYP4V2 mRNA (PMID 30165855)
- [Estradiol co-treated with TGFB1 protein] results in decreased expression of CYP4X1 mRNA (PMID 30165855)
- [Estradiol co-treated with TGFB1 protein] results in decreased expression of CYRIA mRNA (PMID 30165855)
- [Estradiol co-treated with TGFB1 protein] results in decreased expression of CYSRT1 mRNA (PMID 30165855)
- [Estradiol co-treated with Norethindrone Acetate] results in increased expression of CYSTM1 mRNA (PMID 22217510)
- [Estradiol co-treated with TGFB1 protein] results in decreased expression of CYSTM1 mRNA (PMID 30165855)
- [Estradiol co-treated with TGFB1 protein] results in increased expression of CYTH1 mRNA (PMID 30165855)
- [Estradiol co-treated with TGFB1 protein] results in increased expression of DAAM1 mRNA (PMID 30165855)
- [Estradiol co-treated with TGFB1 protein] results in decreased expression of DAAM2 mRNA (PMID 30165855)
- [Estradiol co-treated with Tetrachlorodibenzodioxin] results in increased expression of DAB2 mRNA (PMID 19619570)
- [Estradiol co-treated with TGFB1 protein] results in increased expression of DAB2 mRNA (PMID 30165855)
- [Estradiol co-treated with Progesterone] results in decreased expression of DACH1 mRNA (PMID 20660070)
- [Estradiol co-treated with Progesterone] results in decreased expression of DACT1 mRNA (PMID 20660070)
- [Estradiol co-treated with TGFB1 protein] results in increased expression of DACT1 mRNA (PMID 30165855)
- [Progesterone co-treated with Estradiol] results in decreased expression of DACT1 mRNA (PMID 17404688)
- [Estradiol co-treated with TGFB1 protein] results in decreased expression of DAG1 mRNA (PMID 30165855)
- [Estradiol co-treated with TGFB1 protein] results in decreased expression of DAGLA mRNA (PMID 30165855)
- [Estradiol co-treated with TGFB1 protein] results in decreased expression of DAPK1 mRNA (PMID 30165855)
- EGF protein promotes the reaction [Estradiol results in increased expression of DAPK2 mRNA] (PMID 24758408)
- [Estradiol co-treated with TGFB1 protein] results in increased expression of DBN1 mRNA (PMID 30165855)
- [Progesterone co-treated with Estradiol] results in decreased expression of DBN1 mRNA (PMID 17404688)
- [Estradiol co-treated with TGFB1 protein] results in decreased expression of DBNDD1 mRNA (PMID 30165855)
- [Estradiol co-treated with TGFB1 protein] results in decreased expression of DBNDD2 mRNA (PMID 30165855)
- [Estradiol co-treated with TGFB1 protein] results in decreased expression of DBP mRNA (PMID 30165855)
- [Estradiol co-treated with TGFB1 protein] results in increased expression of DCBLD1 mRNA (PMID 30165855)
- [Estradiol co-treated with TGFB1 protein] results in increased expression of DCBLD2 mRNA (PMID 30165855)
- [Estradiol co-treated with TGFB1 protein] results in decreased expression of DCDC2 mRNA (PMID 30165855)
- [Estradiol co-treated with Progesterone] results in decreased expression of DCHS1 mRNA (PMID 20660070)
- [Progesterone co-treated with Estradiol] results in decreased expression of DCHS1 mRNA (PMID 17404688)
- [Estradiol co-treated with Tetrachlorodibenzodioxin] results in increased expression of DCLK1 mRNA (PMID 19619570)
- Azacitidine promotes the reaction [[Estradiol co-treated with Bucladesine co-treated with Medroxyprogesterone Acetate] results in increased expression of DCN protein] (PMID 20823114)
- [Estradiol co-treated with Bucladesine co-treated with Medroxyprogesterone Acetate] results in increased expression of DCN protein (PMID 20823114)
- [Estradiol co-treated with TGFB1 protein] results in decreased expression of DCXR mRNA (PMID 30165855)
- [Estradiol co-treated with Progesterone] results in increased expression of DDAH1 mRNA (PMID 20660070)
- [Estradiol co-treated with TGFB1 protein] results in decreased expression of DDAH1 mRNA (PMID 30165855)
- [Estradiol co-treated with TGFB1 protein] results in increased expression of DDAH2 mRNA (PMID 30165855)
- [Progesterone co-treated with Estradiol] results in decreased expression of DDAH2 mRNA (PMID 17404688)
- [Estradiol co-treated with Bucladesine co-treated with Medroxyprogesterone Acetate] results in increased expression of DDX27 mRNA (PMID 20823114)
- [Estradiol co-treated with Tetrachlorodibenzodioxin] results in increased expression of DDX60 mRNA (PMID 19619570)
- [Estradiol co-treated with TGFB1 protein] results in decreased expression of DDX60 mRNA (PMID 30165855)
- [Estradiol co-treated with Progesterone] results in decreased expression of DEFB1 mRNA (PMID 20660070)
- Estradiol promotes the reaction [Lipopolysaccharides results in increased expression of DEFB4A protein] (PMID 19819163)
- [Lipopolysaccharides co-treated with Estradiol] results in increased expression of DEFB4A mRNA (PMID 19819163)
- 1,3-bis(4-hydroxyphenyl)-4-methyl-5-(4-(2-piperidinylethoxy)phenol)-1H-pyrazole inhibits the reaction [Estradiol results in increased expression of DEK protein] (PMID 23071688)
- DEK protein results in increased susceptibility to Estradiol (PMID 23071688)
- Estradiol promotes the reaction [ESR1 protein binds to DEK promoter] (PMID 23071688)
- Estradiol promotes the reaction [MYC protein binds to DEK promoter] (PMID 23071688)
- Fulvestrant inhibits the reaction [Estradiol results in increased expression of DEK protein] (PMID 23071688)
- [Estradiol co-treated with TGFB1 protein] results in decreased expression of DENND1C mRNA (PMID 30165855)
- [Progesterone co-treated with Estradiol] results in decreased expression of DENND2A mRNA (PMID 17404688)
- [Estradiol co-treated with TGFB1 protein] results in increased expression of DENND2B mRNA (PMID 30165855)
- [Estradiol co-treated with TGFB1 protein] results in decreased expression of DENND2D mRNA (PMID 30165855)
- [Estradiol co-treated with Norethindrone Acetate] results in increased expression of DENND3 mRNA (PMID 22217510)
- [Estradiol co-treated with Tetrachlorodibenzodioxin] results in decreased expression of DEPTOR mRNA (PMID 19619570)
- [Estradiol co-treated with TGFB1 protein] results in increased expression of DERL3 mRNA (PMID 30165855)
- [Estradiol co-treated with Bucladesine co-treated with Medroxyprogesterone Acetate co-treated with Azacitidine] results in increased expression of DES mRNA (PMID 20823114)
- [Progesterone co-treated with Estradiol] results in decreased expression of DES mRNA (PMID 18692832)
- [Estradiol co-treated with Norethindrone Acetate] results in increased expression of DGAT2 mRNA (PMID 22217510)
- [Estradiol co-treated with TGFB1 protein] results in increased expression of DGKA mRNA (PMID 30165855)
- [Estradiol co-treated with TGFB1 protein] results in increased expression of DGKI mRNA (PMID 30165855)
- DHRS11 protein results in increased oxidation of Estradiol (PMID 30926317)
- [Estradiol co-treated with TGFB1 protein] results in decreased expression of DHRS13 mRNA (PMID 30165855)
- [Estradiol co-treated with Tetrachlorodibenzodioxin] results in decreased expression of DHRS2 mRNA (PMID 19619570)
- [Estradiol co-treated with TGFB1 protein] results in increased expression of DHRS2 mRNA (PMID 30165855)
- Raloxifene Hydrochloride inhibits the reaction [Estradiol results in increased expression of DHRS2 mRNA] (PMID 21185374)
- [Estradiol co-treated with Progesterone] results in decreased expression of DHRS3 mRNA (PMID 20660070)
- [Estradiol co-treated with Tetrachlorodibenzodioxin] results in increased expression of DHRS3 mRNA (PMID 19619570)
- [Estradiol co-treated with TGFB1 protein] results in decreased expression of DHRS3 mRNA (PMID 30165855)
- NR3C2 protein promotes the reaction [[Progesterone co-treated with 8-Bromo Cyclic Adenosine Monophosphate co-treated with Estradiol] results in increased expression of DHRS3 mRNA] (PMID 23275455)
- [Progesterone co-treated with 8-Bromo Cyclic Adenosine Monophosphate co-treated with Estradiol] results in increased expression of DHRS3 mRNA (PMID 23275455)
- [Estradiol co-treated with Norethindrone Acetate] results in increased expression of DHRS7 mRNA (PMID 22217510)
- [Estradiol binds to ESR2 protein] which results in increased expression of DHRS9 mRNA (PMID 20404318)
- Estradiol promotes the reaction [DHRS9 protein binds to TMEM121B promoter] (PMID 20404318)
- [Estradiol co-treated with TGFB1 protein] results in decreased expression of DHTKD1 mRNA (PMID 30165855)
- Estradiol inhibits the reaction [ESR1 protein binds to DHX30 protein] (PMID 29389661)
- [Estradiol co-treated with Bucladesine co-treated with Medroxyprogesterone Acetate] results in decreased expression of DHX9 mRNA (PMID 20823114)
- [Estradiol co-treated with Bucladesine co-treated with Medroxyprogesterone Acetate] results in decreased expression of DIO2 mRNA (PMID 20823114)
- [Estradiol co-treated with Progesterone] results in decreased expression of DIO2 mRNA (PMID 20660070)
- [Progesterone co-treated with Estradiol] results in decreased expression of DIO2 mRNA (PMID 17404688)
- [Estradiol co-treated with Tetrachlorodibenzodioxin] results in increased expression of DIPK1A mRNA (PMID 19619570)
- [Estradiol co-treated with TGFB1 protein] results in increased expression of DIRAS1 mRNA (PMID 30165855)
- [Estradiol co-treated with TGFB1 protein] results in increased expression of DISP2 mRNA (PMID 30165855)
- [Estradiol co-treated with TGFB1 protein] results in increased expression of DIXDC1 mRNA (PMID 30165855)
- [Estradiol co-treated with Progesterone] results in increased expression of DKK1 mRNA (PMID 20660070)
- [Progesterone co-treated with Estradiol] results in increased expression of DKK1 mRNA (PMID 17404688)
- EGF protein inhibits the reaction [Estradiol results in increased expression of DLC1 mRNA] (PMID 24758408)
- [Estradiol co-treated with Tetrachlorodibenzodioxin] results in decreased expression of DLC1 mRNA (PMID 19619570)
- [Estradiol co-treated with TGFB1 protein] results in increased expression of DLC1 mRNA (PMID 30165855)
- [Cycloheximide co-treated with Estradiol] results in increased expression of DLEU2 mRNA (PMID 15072547)
- [Estradiol co-treated with Progesterone] results in increased expression of DLG5 mRNA (PMID 20660070)
- [Estradiol co-treated with TGFB1 protein] results in increased expression of DLGAP4 mRNA (PMID 30165855)
- IGF1R mutant form inhibits the reaction [Estradiol results in decreased expression of DLK1 mRNA] (PMID 23094148)
- [Estradiol co-treated with TGFB1 protein] results in decreased expression of DLK2 mRNA (PMID 30165855)
- [Estradiol co-treated with TGFB1 protein] results in increased expression of DLX1 mRNA (PMID 30165855)
- [Estradiol co-treated with Tetrachlorodibenzodioxin] results in increased expression of DLX2 mRNA (PMID 19619570)
- [Estradiol co-treated with TGFB1 protein] results in increased expression of DLX2 mRNA (PMID 30165855)
- [Estradiol co-treated with TGFB1 protein] results in decreased expression of DLX3 mRNA (PMID 30165855)
- [Progesterone co-treated with Estradiol] results in decreased expression of DMAC2L mRNA (PMID 17404688)
- ESR1 protein promotes the reaction [Estradiol results in increased expression of DMBT1 mRNA] (PMID 15564322)
- [Estradiol binds to ESR2 protein] which results in decreased expression of DMBT1 mRNA (PMID 20404318)
- [Estradiol co-treated with TGFB1 protein] results in increased expression of DMBT1 mRNA (PMID 30165855)
- [Progesterone co-treated with Estradiol] results in decreased expression of DMBT1 mRNA (PMID 17404688)
- [Estradiol co-treated with Progesterone] results in decreased expression of DMD mRNA (PMID 20660070)
- [Estradiol co-treated with TGFB1 protein] results in decreased expression of DMGDH mRNA (PMID 30165855)
- [Estradiol co-treated with TGFB1 protein] results in decreased expression of DMTN mRNA (PMID 30165855)
- [Estradiol co-treated with Tetrachlorodibenzodioxin] results in decreased expression of DNAAF1 mRNA (PMID 19619570)
- [Estradiol co-treated with TGFB1 protein] results in decreased expression of DNAH11 mRNA (PMID 30165855)
- [Estradiol co-treated with TGFB1 protein] results in increased expression of DNAH5 mRNA (PMID 30165855)
- Estradiol promotes the reaction [DNAJA3 protein binds to ESR1 protein] (PMID 27156127)
- [Estradiol binds to ESR2 protein] which results in increased expression of DNAJA4 mRNA (PMID 20404318)
- Estradiol promotes the reaction [DNAJB11 protein binds to ESR1 protein] (PMID 27156127)
- [Estradiol co-treated with TGFB1 protein] results in increased expression of DNAJB5 mRNA (PMID 30165855)
- [Estradiol co-treated with TGFB1 protein] results in increased expression of DNAJB9 mRNA (PMID 30165855)
- EGF protein promotes the reaction [Estradiol results in increased expression of DNAJC12 mRNA] (PMID 24758408)
- [Estradiol co-treated with Tetrachlorodibenzodioxin] results in decreased expression of DNAJC12 mRNA (PMID 19619570)
- [Estradiol co-treated with Progesterone] results in increased expression of DNAJC15 mRNA (PMID 20660070)
- [Estradiol co-treated with TGFB1 protein] results in increased expression of DNAJC3 mRNA (PMID 30165855)
- [Estradiol co-treated with TGFB1 protein] results in decreased expression of DNAJC6 mRNA (PMID 30165855)
- [Estradiol co-treated with Progesterone] results in increased expression of DNAJC9 mRNA (PMID 20660070)
- [Estradiol co-treated with TGFB1 protein] results in decreased expression of DNALI1 mRNA (PMID 30165855)
- [Estradiol co-treated with Progesterone] results in increased expression of DNER mRNA (PMID 20660070)
- [Estradiol co-treated with TGFB1 protein] results in increased expression of DNER mRNA (PMID 30165855)
- [Estradiol co-treated with TGFB1 protein] results in increased expression of DNM1 mRNA (PMID 30165855)
- 4-(2-phenyl-5,7-bis(trifluoromethyl)pyrazolo(1,5-a)pyrimidin-3-yl)phenol inhibits the reaction [Estradiol results in increased phosphorylation of DNM1L protein] (PMID 34023961)
- Cyclosporine promotes the reaction [Estradiol results in increased phosphorylation of DNM1L protein] (PMID 34023961)
- [Estradiol co-treated with Tetrachlorodibenzodioxin] results in increased expression of DNMBP mRNA (PMID 19619570)
- [Estradiol co-treated with TGFB1 protein] results in increased expression of DNMBP mRNA (PMID 30165855)
- [sodium arsenite co-treated with Estradiol] results in decreased expression of DNMT1 mRNA (PMID 22952798)
- sulforaphane inhibits the reaction [Estradiol results in increased expression of DNMT1 mRNA] (PMID 30684530)
- Estradiol inhibits the reaction [sodium arsenite results in decreased expression of DNMT3A mRNA] (PMID 22952798)
- sodium arsenite inhibits the reaction [Estradiol results in decreased expression of DNMT3A mRNA] (PMID 22952798)
- sulforaphane inhibits the reaction [Estradiol results in increased expression of DNMT3B mRNA] (PMID 30684530)
- [Estradiol co-treated with Norethindrone Acetate] results in increased expression of DNTTIP1 mRNA (PMID 22217510)
- [Estradiol co-treated with TGFB1 protein] results in increased expression of DOCK10 mRNA (PMID 30165855)
- [Estradiol co-treated with TGFB1 protein] results in increased expression of DOCK2 mRNA (PMID 30165855)
- [Estradiol co-treated with TGFB1 protein] results in increased expression of DOCK4 mRNA (PMID 30165855)
- [Estradiol co-treated with TGFB1 protein] results in increased expression of DOK3 mRNA (PMID 30165855)
- EGF protein promotes the reaction [Estradiol results in increased expression of DOK7 mRNA] (PMID 24758408)
- [Estradiol co-treated with TGFB1 protein] results in decreased expression of DOP1B mRNA (PMID 30165855)
- [Estradiol co-treated with Tetrachlorodibenzodioxin] results in increased expression of DPEP2 mRNA (PMID 19619570)
- [Estradiol binds to ESR2 protein] which results in increased expression of DPEP3 mRNA (PMID 20404318)
- [Estradiol co-treated with TGFB1 protein] results in decreased expression of DPP4 mRNA (PMID 30165855)
- [Progesterone co-treated with Estradiol] results in increased expression of DPP4 mRNA (PMID 17404688)
- [Estradiol co-treated with TGFB1 protein] results in increased expression of DPP9 mRNA (PMID 30165855)
- [Estradiol co-treated with TGFB1 protein] results in decreased expression of DPYD mRNA (PMID 30165855)
- [Estradiol co-treated with TGFB1 protein] results in increased expression of DPYSL3 mRNA (PMID 30165855)
- [Estradiol co-treated with Tetrachlorodibenzodioxin] results in increased expression of DRAM1 mRNA (PMID 19619570)
- Raloxifene Hydrochloride inhibits the reaction [Estradiol results in decreased expression of DRAM1 mRNA] (PMID 21185374)
- [Arsenic co-treated with Estradiol] results in increased expression of DSC2 mRNA (PMID 33047385)
- EGF protein inhibits the reaction [Estradiol results in decreased expression of DSC2 mRNA] (PMID 24758408)
- [Estradiol co-treated with TGFB1 protein] results in decreased expression of DSC3 mRNA (PMID 30165855)
- [Estradiol co-treated with TGFB1 protein] results in increased expression of DSCAM mRNA (PMID 30165855)
- [Estradiol co-treated with TGFB1 protein] results in decreased expression of DSG3 mRNA (PMID 30165855)
- EGF protein inhibits the reaction [Estradiol results in increased expression of DSN1 mRNA] (PMID 24758408)
- [Estradiol co-treated with Tetrachlorodibenzodioxin] results in decreased expression of DST mRNA (PMID 19619570)
- [Estradiol co-treated with TGFB1 protein] results in decreased expression of DTWD2 mRNA (PMID 30165855)
- [Estradiol co-treated with TGFB1 protein] results in decreased expression of DTX4 mRNA (PMID 30165855)
- [Estradiol co-treated with Bucladesine co-treated with Medroxyprogesterone Acetate] results in decreased expression of DTYMK mRNA (PMID 20823114)
- [Estradiol co-treated with TGFB1 protein] results in decreased expression of DUOX1 mRNA (PMID 30165855)
- Estradiol inhibits the reaction [Dexamethasone results in increased expression of DUSP1 mRNA] (PMID 23183181)
- [Progesterone co-treated with Estradiol] results in increased expression of DUSP1 mRNA (PMID 17404688)
- [Estradiol co-treated with Tetrachlorodibenzodioxin] results in increased expression of DUSP10 mRNA (PMID 19619570)
- [Estradiol co-treated with TGFB1 protein] results in increased expression of DUSP10 mRNA (PMID 30165855)
- [Estradiol co-treated with Tetrachlorodibenzodioxin] results in increased expression of DUSP4 mRNA (PMID 19619570)
- [Estradiol co-treated with TGFB1 protein] results in increased expression of DUSP4 mRNA (PMID 30165855)
- [Estradiol co-treated with Tetrachlorodibenzodioxin] results in decreased expression of DUSP5 mRNA (PMID 19619570)
- [Estradiol co-treated with TGFB1 protein] results in decreased expression of DUSP5 mRNA (PMID 30165855)
- [Estradiol co-treated with Progesterone] results in decreased expression of DUSP6 mRNA (PMID 20660070)
- [Estradiol co-treated with Tetrachlorodibenzodioxin] results in decreased expression of DUSP6 mRNA (PMID 19619570)
- [Estradiol co-treated with TGFB1 protein] results in increased expression of DUSP6 mRNA (PMID 30165855)
- [Estradiol co-treated with TGFB1 protein] results in decreased expression of DUSP9 mRNA (PMID 30165855)
- [Progesterone co-treated with Estradiol] results in increased expression of DXO mRNA (PMID 18692832)
- EGF protein promotes the reaction [Estradiol results in increased expression of DYNLT3 mRNA] (PMID 24758408)
- [Progesterone co-treated with Estradiol] results in decreased expression of DYRK2 mRNA (PMID 17404688)
- [Estradiol co-treated with Norethindrone Acetate] results in increased expression of DYSF mRNA (PMID 22217510)
- [Estradiol co-treated with TGFB1 protein] results in increased expression of DYSF mRNA (PMID 30165855)
- Estradiol promotes the reaction [DYSF protein binds to ESR1 protein] (PMID 27156127)
- [Estradiol co-treated with TGFB1 protein] results in increased expression of DZIP1L mRNA (PMID 30165855)
- EGF protein promotes the reaction [Estradiol results in decreased expression of DZIP3 mRNA] (PMID 24758408)
- 1,2-benzisothiazoline-3-one inhibits the reaction [Estradiol results in increased expression of E2F1 mRNA] (PMID 14702633)
- 1,2-benzisothiazoline-3-one inhibits the reaction [Estradiol results in increased expression of E2F1 protein] (PMID 14702633)
- DIBA-1 inhibits the reaction [Estradiol results in increased expression of E2F1 mRNA] (PMID 14702633)
- DIBA-1 inhibits the reaction [Estradiol results in increased expression of E2F1 protein] (PMID 14702633)
- ESR1 protein affects the reaction [Estradiol results in increased expression of E2F1 mRNA] (PMID 28880708)
- Estradiol inhibits the reaction [E2F1 protein binds to RB1 protein modified form binds to E2F1 promoter] (PMID 28880708, 28880708)
- sodium arsenite affects the reaction [Estradiol affects the expression of E2F1 protein] (PMID 28880708)
- sodium arsenite inhibits the reaction [Estradiol inhibits the reaction [E2F1 protein binds to RB1 protein modified form binds to E2F1 promoter]] (PMID 28880708, 28880708)
- sodium arsenite inhibits the reaction [Estradiol results in increased expression of E2F1 mRNA] (PMID 28880708)
- [Estradiol co-treated with TGFB1 protein] results in decreased expression of E2F2 mRNA (PMID 30165855)
- sodium arsenite affects the reaction [Estradiol affects the expression of E2F2 mRNA] (PMID 28880708)
- [Estradiol co-treated with EGF protein] results in increased expression of E2F3 mRNA (PMID 24758408)
- sodium arsenite inhibits the reaction [Estradiol results in increased expression of E2F3 mRNA] (PMID 28880708)
- [Estradiol co-treated with EGF protein] results in increased expression of E2F5 mRNA (PMID 24758408)
- [Estradiol co-treated with TGFB1 protein] results in increased expression of E2F7 mRNA (PMID 30165855)
- [Estradiol co-treated with TGFB1 protein] results in decreased expression of E2F8 mRNA (PMID 30165855)
- [Estradiol co-treated with Progesterone] results in increased expression of EAF2 mRNA (PMID 20660070)
- 4-fluorobenzoyl-TN-14003 inhibits the reaction [Estradiol results in increased expression of EB1 mRNA] (PMID 19584281)
- Fulvestrant inhibits the reaction [Estradiol results in increased expression of EBAG9 mRNA] (PMID 31646340)
- [Estradiol co-treated with TGFB1 protein] results in increased expression of EBF4 mRNA (PMID 30165855)
- [Estradiol co-treated with TGFB1 protein] results in decreased expression of EBPL mRNA (PMID 30165855)
- Tamoxifen inhibits the reaction [Estradiol results in increased expression of ECE1 mRNA] (PMID 19943105)
- [Estradiol co-treated with Progesterone] results in decreased expression of ECE2 mRNA (PMID 21453500)
- [Estradiol co-treated with TGFB1 protein] results in decreased expression of ECH1 mRNA (PMID 30165855)
- [Estradiol co-treated with Norethindrone Acetate] results in increased expression of ECHDC3 mRNA (PMID 22217510)
- [Estradiol co-treated with TGFB1 protein] results in decreased expression of ECI1 mRNA (PMID 30165855)
- [Estradiol co-treated with TGFB1 protein] results in increased expression of ECM1 mRNA (PMID 30165855)
- [Progesterone co-treated with Estradiol] results in decreased expression of ECM1 mRNA (PMID 20226447)
- [Estradiol co-treated with Bucladesine co-treated with Medroxyprogesterone Acetate] results in increased expression of EDA mRNA (PMID 20823114)
- [Estradiol co-treated with Tetrachlorodibenzodioxin] results in increased expression of EDC3 mRNA (PMID 19619570)
- Dydrogesterone affects the reaction [Estradiol results in decreased expression of EDN1 protein] (PMID 12385860)
- [Estradiol co-treated with TGFB1 protein] results in increased expression of EDN1 mRNA (PMID 30165855)
- Estradiol promotes the reaction [[ZD4054 co-treated with Tamoxifen] results in decreased expression of EDN1 mRNA] (PMID 19943105)
- Progesterone inhibits the reaction [Estradiol results in increased expression of EDN1 mRNA] (PMID 21795739)
- Progesterone inhibits the reaction [Estradiol results in increased secretion of EDN1 protein] (PMID 21795739)
- [Estradiol co-treated with TGFB1 protein] results in decreased expression of EDN2 mRNA (PMID 30165855)
- [Estradiol co-treated with Progesterone] results in decreased expression of EDN3 mRNA (PMID 20660070)
- Tamoxifen inhibits the reaction [Estradiol results in increased expression of EDNRA mRNA] (PMID 19943105)
- [Estradiol co-treated with Progesterone] results in decreased expression of EDNRB mRNA (PMID 20660070)
- [Estradiol co-treated with Bucladesine co-treated with Medroxyprogesterone Acetate] results in decreased expression of EEF1A1 mRNA (PMID 20823114)
- 3,3'-diindolylmethane promotes the reaction [Estradiol results in increased expression of EEF1G mRNA] (PMID 11179685)
- Tetrachlorodibenzodioxin inhibits the reaction [Estradiol results in increased expression of EEF1G mRNA] (PMID 11179685)
- [Estradiol co-treated with Progesterone] results in increased expression of EEF2K mRNA (PMID 20660070)
- Fulvestrant inhibits the reaction [Estradiol results in increased expression of EEIG1 mRNA] (PMID 14605097)
- Tamoxifen inhibits the reaction [Estradiol results in increased expression of EEIG1 mRNA] (PMID 14605097)
- [Estradiol co-treated with TGFB1 protein] results in increased expression of EEIG2 mRNA (PMID 30165855)
- [Estradiol co-treated with Bucladesine co-treated with Medroxyprogesterone Acetate] results in increased expression of EFEMP1 mRNA (PMID 20823114)
- [Estradiol co-treated with Progesterone] results in increased expression of EFEMP1 mRNA (PMID 20660070)
- [Estradiol co-treated with Tetrachlorodibenzodioxin] results in decreased expression of EFEMP1 mRNA (PMID 19619570)
- Raloxifene Hydrochloride inhibits the reaction [Estradiol results in decreased expression of EFEMP1 mRNA] (PMID 21185374)
- [Estradiol co-treated with TGFB1 protein] results in increased expression of EFEMP2 mRNA (PMID 30165855)
- [Estradiol co-treated with Tetrachlorodibenzodioxin] results in decreased expression of EFHD1 mRNA (PMID 19619570)
- Estradiol promotes the reaction [EFHD2 protein binds to ESR1 protein] (PMID 27156127)
- [Estradiol co-treated with TGFB1 protein] results in increased expression of EFNA1 mRNA (PMID 30165855)
- Fulvestrant inhibits the reaction [Estradiol results in decreased expression of EFNA5 mRNA] (PMID 31646340)
- [Estradiol co-treated with TGFB1 protein] results in increased expression of EFNB2 mRNA (PMID 30165855)
- [Progesterone co-treated with Estradiol] results in decreased expression of EFNB2 mRNA (PMID 17404688)
- Estradiol promotes the reaction [EFR3A protein binds to ESR1 protein] (PMID 27156127)
